nilutamide
Danio rerio, Comparative Toxicogenomics Database, MeSH C021277

Interactions in context:
- nilutamide inhibits the reaction [[6-fluorotestosterone co-treated with Norgestrel] binds to and results in increased activity of AR protein] (PMID 33049310)
- nilutamide binds to and results in increased activity of ESR2A protein (PMID 33049310)
- nilutamide binds to and results in increased activity of ESR2B protein (PMID 33049310)
